EC 2.6.1.27, tryptophan transaminase (SABIO-RK enzyme)
Other names: L-tryptophan:2-oxoglutarate aminotransferase; L-phenylalanine-2-oxoglutarate aminotransferase; tryptophan aminotransferase; 5-hydroxytryptophan-ketoglutaric transaminase; hydroxytryptophan aminotransferase; L-tryptophan aminotransferase; L-tryptophan transaminase
Class: Transferases > Transferring nitrogenous groups > Transaminases (aminotransferases)

Reactions measured:
- L-Tryptophan + 2-Oxoglutarate <-> L-Glutamate + Indolepyruvate
- 2-Oxoglutarate + 5-Hydroxy-L-tryptophan <-> L-Glutamate + 5-Hydroxyindolepyruvate
- 2-Oxoglutarate + 5-Hydroxykynurenine <-> Amino acid + 4-(2-Amino-5-hydroxyphenyl)-2,4-dioxobutanoate